Reaction: NADPH + O2 + T-2 Toxin <-> H2O + NADP+ + 3' Hydroxylated T2 Toxin (SABIO-RK)

Gallus gallus: unspecific monooxygenase (EC 1.14.14.1), cyp3A37 (Q9PU44). Source: T-2 toxin is hydroxylated by chicken CYP3A37 (PMID 24090734).
  O2 + T-2 Toxin + NADPH => H2O + NADP+ + 3' Hydroxylated T2 Toxin; tissue liver; rate law Michaelis-Menten; recombinant; pH 7.4, 37 °C; concentration(unknown compound) 1e-07 M, Km(T-2 Toxin) 1.529e-05 ± 4.55e-06 M, concentration(T-2 Toxin) 0 to 5e-05 M, concentration(NADPH) 0.001 M
  O2 + NADPH + T-2 Toxin => H2O + NADP+ + 3' Hydroxylated T2 Toxin; tissue liver; inhibited by Ketoconazole